MNXR179343: GLYC3PDEHYDROG-RXN

Reaction: ubiquinone-8 (MNXM1368798) + sn-glycerol 1-phosphate (MNXM727062) = ubiquinol-8 (MNXM191) + dihydroxyacetone phosphate (MNXM77)
Mass and charge balanced.
Compounds:
- ubiquinone-8 (MNXM1368798; chebi:61683), C49H74O4, charge 0, SMILES COC1=C(OC)C(=O)C(C/C=C(\C)CC/C=C(\C)CC/C=C(\C)CC/C=C(\C)CC/C=C(\C)CC/C=C(\C)CC/C=C(\C)CCC=C(C)C)=C(C)C1=O
- sn-glycerol 1-phosphate (MNXM727062; chebi:57685), C3H7O6P, charge -2, SMILES O=P([O-])([O-])OC[C@@H](O)CO
- ubiquinol-8 (MNXM191; chebi:61682), C49H76O4, charge 0, SMILES COC1=C(O)C(C)=C(C/C=C(\C)CC/C=C(\C)CC/C=C(\C)CC/C=C(\C)CC/C=C(\C)CC/C=C(\C)CC/C=C(\C)CCC=C(C)C)C(O)=C1OC
- dihydroxyacetone phosphate (MNXM77; chebi:57642), C3H5O6P, charge -2, SMILES O=C(CO)COP(=O)([O-])[O-]

The same reaction in each source database:
- ModelSEED rxn30682 (GLYC3PDEHYDROG-RXN; reac_381): Ubiquinone-8 + DL-Glyceryl 1-phosphate = Glycerone-phosphate + Ubiquinol-8
